MNXR113793: 3-dimethylallyl-4-hydroxybenzoate:3-amino-4,7-dihydroxycoumarin ligase (AMP-forming)

Reaction: 3-dimethylallyl-4-hydroxybenzoate + ATP + 3-amino-4,7-dihydroxycoumarin = diphosphate + 8-desmethylnovobiocic acid + AMP
Mass and charge balanced.
Compounds:
- 3-dimethylallyl-4-hydroxybenzoate (MNXM101966; chebi:74155), C12H13O3, charge -1, SMILES CC(C)=CCC1=CC(C(=O)[O-])=CC=C1O
- ATP (MNXM3; chebi:30616), C10H12N5O13P3, charge -4, SMILES NC1=NC=NC2=C1N=CN2[C@@H]1O[C@H](COP(=O)([O-])OP(=O)([O-])OP(=O)([O-])[O-])[C@@H](O)[C@H]1O
- 3-amino-4,7-dihydroxycoumarin (MNXM6084; chebi:74156), C9H6NO4, charge -1, SMILES NC1=C(O)C2=CC=C([O-])C=C2OC1=O
- diphosphate (MNXM11; chebi:33019), HO7P2, charge -3, SMILES [H]OP(=O)([O-])OP(=O)([O-])[O-]
- 8-desmethylnovobiocic acid (MNXM145701; chebi:73954), C21H18NO6, charge -1, SMILES CC(C)=CCC1=CC(C(=O)NC2=C([O-])C3=C(C=C(O)C=C3)OC2=O)=CC=C1O
- AMP (MNXM728294; chebi:456215), C10H12N5O7P, charge -2, SMILES NC1=NC=NC2=C1N=CN2[C@@H]1O[C@H](COP(=O)([O-])[O-])[C@@H](O)[C@H]1O
EC numbers: 6.3.1.15 (8-demethylnovobiocic acid synthase)

The same reaction in each source database:
- KEGG R10453 (3-dimethylallyl-4-hydroxybenzoate:3-amino-4,7-dihydroxycoumarin ligase (AMP-forming)): ATP + 3-Dimethylallyl-4-hydroxybenzoate + 3-Amino-4,7-dihydroxycoumarin <=> AMP + Diphosphate + 8-Demethylnovobiocic acid
- MetaCyc RXN-14547: ATP + 4-hydroxy-3-prenylbenzoate + 3-amino-4,7-dihydroxycoumarin => 8-demethylnovobiocic acid + AMP + diphosphate + H+
- Rhea 36699: 3-amino-4,7-dihydroxycoumarin + 3-dimethylallyl-4-hydroxybenzoate + ATP = 8-desmethylnovobiocic acid + AMP + diphosphate
- ModelSEED rxn40247 (3-dimethylallyl-4-hydroxybenzoate:3-amino-4,7-dihydroxycoumarin ligase (AMP-forming)): ATP + 3-Dimethylallyl-4-hydroxybenzoate + 3-Amino-4,7-dihydroxycoumarin = PPi + AMP + H+ + 8-Demethylnovobiocic acid
